Telmisartan
organism not stated, Comparative Toxicogenomics Database, MeSH D000077333

Telmisartan results in decreased expression of protein:
- BAX (PMID 20307515)

Telmisartan results in increased activity of protein:
- PPARG (PMID 22253423)

Telmisartan results in increased expression of protein:
- PPARG (PMID 20307515)

Interactions in context:
- Telmisartan inhibits the reaction [AGT protein modified form results in increased expression of NOS2 protein] (PMID 18314486)
- Telmisartan binds to and results in decreased activity of AGTR2 protein (PMID 12732865)
- Telmisartan binds to and affects the activity of PPARG protein (PMID 20888384)
- Telmisartan inhibits the reaction [SLC22A8 protein results in increased uptake of steviol metabolite] (PMID 26525112)
